PVR RTK signaling pathway
Organism: Drosophila melanogaster
Source: FlyPhoneDB

Ligand -> receptor pairs (+ joins subunits):
Pvf1 -> Pvr
Pvf2 -> Pvr
Pvf3 -> Pvr

Ligand-side genes: Pvf1; Pvf2; Pvf3
Receptor genes: Pvr